Relations of Homo sapiens NLGN1 in Comparative Toxicogenomics Database, through Pathway Commons
Pathway Commons computed the links between genes from records about chemicals. Many just mean that two genes share a chemical or a treatment in the cited papers.

NLGN1 has its expression controlled by NOG [PMID 27188386]; PON1 [PMID 21673326]; PPARA [PMID 19710929].
NLGN1 has its state changed by CXCL8 [PMID 25435355, 28238931]; HSPA1A [PMID 25435355, 31730894].
NLGN1 is affected by (+)-catechin [PMID 24763279]; 4,4'-sulfonyldiphenol [PMID 31601247]; Aflatoxin B2 alpha [PMID 30157460]; Arsenic [PMID 25304211]; Arsenic Trioxide [PMID 20458559, 26705709]; BKM120 [PMID 36139627]; CGP 52608 [PMID 28238834]; N,N,N',N'-tetrakis(2-pyridylmethyl)ethylenediamine [PMID 12756304]; O-methyleugenol [PMID 32234424]; acrylamide [PMID 32763439]; aflatoxin B1 [PMID 27153756]; all-trans-retinoic acid [PMID 21934132]; aristolochic acid A [PMID 33212167]; benzo[a]pyrene [PMID 20106945, 25435355, 26001963, 27901495, 30157460]; benzo[e]pyrene [PMID 30157460]; bis(2-ethylhexyl) phthalate [PMID 31163220]; bisphenol A [PMID 31601247]; bisphenol F [PMID 31601247]; cyclosporin A [PMID 20106945]; dorsomorphin [PMID 27188386]; doxorubicin [PMID 29803840]; entinostat [PMID 26272509, 27188386]; fulvestrant [PMID 31601247]; lead(0) [PMID 28903495]; methapyrilene [PMID 30157460].
NLGN1 is affected by panobinostat [PMID 26272509, 27188386]; phenylmercury acetate [PMID 27188386]; pirinixic acid [PMID 19710929]; sotorasib [PMID 36139627]; sunitinib [PMID 31533062]; temozolomide [PMID 31758290]; trametinib [PMID 36139627]; trichostatin A [PMID 24935251, 26272509, 27188386]; valproic acid [PMID 17292431, 23179753, 24383497, 25979313, 26272509, 27188386 and 1 more].
NLGN1 is in a complex with RORA.